The Mycobacterial Membrane Protein Small (MmpS) Family (TC 8.A.35)
============================================================

Transporter Classification Database family. Class 8: Accessory Factors Involved in Transport; subclass 8.A: Auxiliary transport proteins. Superfamily: Ankyrin Repeat Domain-containing (Ank) Superfamily.

The MmpS family (mycobacterial membrane protein small) includes over 100 small membrane proteins specific to the genus Mycobacterium that have not yet been studied experimentally. The genes encoding MmpS proteins are often associated with mmpL genes, which are homologous to the RND (resistance nodulation cell division) genes of Gram-negative bacteria that encode proteins functioning as multidrug efflux system. Deshayes et al. (2010) showed by molecular genetics and biochemical analysis that MmpS4 in Mycobacterium smegmatis is required for the production and export of large amounts of cell surface glycolipids, but is dispensable for biosynthesis per se. MmpS4 is dispensable for transport to the surface. Orthologous complementation demonstrated that the MmpS4 proteins are exchangeable, thus not specific to a defined lipid species. MmpS4 function requires the formation of a protein complex at the pole of the bacillus, which requires the extracytosolic C-terminal domain of MmpS4. Deshayes et al. (2010) suggested that MmpS proteins facilitate lipid biosynthesis by acting as a scaffold for coupled biosynthesis and transport machinery.